Nitrogen metabolism in Salinispora tropica (strain ATCC BAA-916 / DSM 44818 / JCM 13857 / NBRC 105044 / CNB-440)

Class: Nitrogen metabolism

Member: Peroxynitrite isomerase, gene Strop_0310, UniProt A4X1P5, EC 5.99.-.-
  peroxynitrite => nitrate [RHEA:63116]
  Cofactors: heme b
  Function: Heme-binding protein able to scavenge peroxynitrite and to protect free L-tyrosine against peroxynitrite-mediated nitration, by acting as a peroxynitrite isomerase that converts peroxynitrite to nitrate. Therefore, this protein likely plays a role in peroxynitrite sensing and in the detoxification of reactive nitrogen and oxygen species (RNS and ROS, respectively). Is able to bind nitric oxide (NO) in vitro, but may act as a sensor of peroxynitrite levels in vivo.
  Evidence for the pathway: by sequence model
